mycothiol-mediated detoxification (MetaCyc pathway; reactions matched in BKMS-react)

1. mycothiol + monobromobimane = H+ + mycothiol-bimane conjugate + bromide
   enzyme: no enzyme assigned
   note: natural substrates
   ids: MetaCyc RXN1G-0
2. mycothiol-bimane conjugate + H2O = 1-(2-amino-2-deoxy-alpha-D-glucopyranosyl)-1D-myo-inositol + bimane N-acetyl-L-cysteinyl conjugate
   enzyme: mycothiol S-conjugate amidase (EC 3.5.1.115)
   note: natural substrates
   ids: MetaCyc RXN1G-186
Gene names in square brackets are Swiss-Prot proteins with that EC number.